Pathway: polypeptide chain elongation
Organism: Streptomyces avermitilis (strain ATCC 31267 / DSM 46492 / JCM 5070 / NBRC 14893 / NCIMB 12804 / NRRL 8165 / MA-4680)

Class: Protein biosynthesis

Member: Elongation factor P, gene efp (SAV_6859), UniProt Q827R5
  Location: Cytoplasm
  Function: Involved in peptide bond synthesis. Stimulates efficient translation and peptide-bond synthesis on native or reconstituted 70S ribosomes in vitro. Probably functions indirectly by altering the affinity of the ribosome for aminoacyl-tRNA, thus increasing their reactivity as acceptors for peptidyl transferase.
  Evidence for the pathway: by sequence model
